Organism: Actinobacillus pleuropneumoniae serotype 5b (strain L20)

Sub-pathway: CoA from (R)-pantothenate
Step 1 of 5: Pantothenate kinase, gene coaA (APL_1513), UniProt A3N2G1, EC 2.7.1.33
  (R)-pantothenate + ATP = (R)-4'-phosphopantothenate + ADP + H(+) [RHEA:16373]
  Location: Cytoplasm
  Evidence for the pathway: by sequence model
Step 4 of 5: Phosphopantetheine adenylyltransferase, gene coaD (APL_1133), UniProt A3N1D7, EC 2.7.7.3
  (R)-4'-phosphopantetheine + ATP + H(+) = 3'-dephospho-CoA + diphosphate [RHEA:19801]
  Cofactors: Mg(2+)
  Location: Cytoplasm
  Evidence for the pathway: by sequence model

Pathway: coenzyme A biosynthesis (cofactor biosynthesis) in Actinobacillus pleuropneumoniae serotype 5b (strain L20).
